NOC3 (SGD:S000003992)
GO-CAM causal activity model. Organism: Saccharomyces cerevisiae S288C.

Annotated activities:
- NOC3 has chromatin binding [PMID 12110182]
- NOC3 acts in DNA replication initiation [PMID 12110182]
- NOC3 acts in rRNA processing [PMID 12110182]
- NOC3 acts in pre-replicative complex assembly involved in nuclear cell cycle DNA replication [PMID 22421151]
- NOC3 acts in ribosomal large subunit biogenesis [PMID 11371346]
Other statements:
- NOC3 (located in nucleolus) [PMID 11371346]
- NOC3 (located in nucleoplasm) [PMID 11371346]
- NOC3 (located in nucleus) [PMID 12110182]
- NOC3 (part of Noc2p-Noc3p complex) [PMID 11371346]
- NOC3 (part of nuclear pre-replicative complex) [PMID 22421151]